Curated chemical-gene interactions, Comparative Toxicogenomics Database
Organism: Mus musculus

The compound results in decreased expression of mRNA:
- Arc, Fos, Nr4a1 (PMID 27489535)

The compound results in decreased expression of protein:
- Gria1, Gria4 (PMID 27489535)

Interactions in context:
- [the compound co-treated with Zolpidem] results in decreased expression of BDNF protein (PMID 24367698)

Compound: Triazolam (MeSH D014229)
